Category: Breast cancer cells (part 1 of 2)
Organism: Homo sapiens
Source: Vesiclepedia, tissue

Members (5095):
- 2, A2M, A2ML1, AACS, AAMDC, AARS1, AARS2, AASDHPPT, ABCA1, ABCA13, ABCA2, ABCB11, ABCB8, ABCC1, ABCC12, ABCC2, ABCC3, ABCC4, ABCC5, ABCD1, ABCD3, ABCE1, ABCF1, ABCF2, ABCF3, ABCG1, ABCG2, ABCG4, ABHD10, ABHD11, ABHD12, ABHD14B, ABHD17B, ABI1, ABI3, ABI3BP, ABLIM3, ABR, ABRACL, ABRAXAS2, ACAA1, ACAA2, ACACA, ACAD9, ACADM, ACADS, ACADSB, ACADVL, ACAN, ACAP1
- ACAT1, ACAT2, ACBD3, ACBD6, ACE, ACE2, ACKR3, ACLY, ACO1, ACO2, ACOT1, ACOT13, ACOT7, ACOT9, ACOX1, ACOX3, ACP1, ACP2, ACSL1, ACSL3, ACSL4, ACSL5, ACSS2, ACTA1, ACTA2, ACTB, ACTBL2, ACTC1, ACTG1, ACTL6A, ACTL8, ACTN1, ACTN2, ACTN4, ACTR10, ACTR1A, ACTR1B, ACTR2, ACTR3, ACVR1, ACYP1, ADA, ADAM10, ADAM12, ADAM15, ADAM17, ADAM18, ADAM9, ADAMTS1, ADAMTS12
- ADAMTS13, ADAMTS15, ADAMTS2, ADAMTS3, ADAMTS4, ADAMTS7, ADAMTSL3, ADAMTSL5, ADAR, ADAT1, ADCY3, ADCY4, ADCY7, ADD1, ADD3, ADGRE2, ADGRF1, ADGRG2, ADGRL2, ADH5, ADH6, ADI1, ADIPOR1, ADIPOR2, ADISSP, ADK, ADPRS, ADRM1, ADSL, ADSS2, AEBP1, AFDN, AFF4, AFG3L2, AGA, AGK, AGL, AGPAT5, AGPS, AGR2, AGR3, AGRN, AGTRAP, AHCY, AHCYL1, AHNAK, AHNAK2, AHR, AHSA1, AHSG
- AIDA, AIF1, AIF1L, AIFM1, AIFM2, AIMP1, AIMP2, AIP, AJUBA, AK1, AK2, AK3, AK4, AKAP1, AKAP11, AKAP12, AKAP13, AKAP14, AKAP9, AKIRIN2, AKR1A1, AKR1B1, AKR1B10, AKR1C1, AKR1C2, AKR1C3, AKR7A2, AKR7A3, AKT1, AKT2, ALAD, ALB, ALCAM, ALDH16A1, ALDH18A1, ALDH1A1, ALDH1A3, ALDH1B1, ALDH1L2, ALDH2, ALDH3A2, ALDH3B1, ALDH4A1, ALDH5A1, ALDH7A1, ALDH8A1, ALDH9A1, ALDOA, ALDOC, ALG1
- ALG14, ALG2, ALG3, ALG5, ALG8, ALK, ALKBH5, ALOX12, ALOX12B, ALPG, ALPP, ALYREF, AMACR, AMDHD2, AMIGO2, AMPD2, ANAPC10, ANAPC16, ANAPC4, ANAPC5, ANAPC7, ANGEL2, ANGPT1, ANGPTL2, ANK1, ANK3, ANKFY1, ANKH, ANKRD12, ANKRD18A, ANKRD22, ANKRD27, ANKRD28, ANKRD34C, ANKRD36, ANKRD44, ANKRD61, ANKUB1, ANLN, ANO10, ANO6, ANP32A, ANP32B, ANP32E, ANPEP, ANTXR1, ANTXR2, ANXA1, ANXA10, ANXA11
- ANXA2, ANXA4, ANXA5, ANXA6, ANXA7, ANXA8, ANXA8L1, AOX1, AP1B1, AP1G1, AP1M1, AP1M2, AP1S1, AP2A1, AP2A2, AP2B1, AP2M1, AP2S1, AP3B1, AP3D1, AP3M1, AP3S1, AP3S2, APBB1IP, APEH, APEX1, APH1A, API5, APIP, APLP2, APMAP, APOA1, APOB, APOBEC3C, APOBR, APOC1, APOC2, APOC3, APOD, APOE, APOL2, APOM, APOO, APOOL, APP, APPL1, APRT, ARAP1, ARCN1, AREL1
- ARF1, ARF3, ARF4, ARF5, ARF6, ARFGAP1, ARFGEF1, ARFGEF2, ARFIP1, ARG1, ARHGAP1, ARHGAP15, ARHGAP17, ARHGAP18, ARHGAP26, ARHGAP29, ARHGAP32, ARHGAP5, ARHGDIA, ARHGDIB, ARHGEF1, ARHGEF10, ARHGEF12, ARHGEF16, ARHGEF18, ARHGEF2, ARHGEF40, ARHGEF6, ARHGEF7, ARID1A, ARID5A, ARL1, ARL15, ARL2, ARL2BP, ARL3, ARL4C, ARL6, ARL6IP1, ARL6IP5, ARL8A, ARL8B, ARMC10, ARMC6, ARMC8, ARMC9, ARPC1A, ARPC1B, ARPC2, ARPC3
- ARPC4, ARPC5, ARPC5L, ARRDC1, ARRDC3, ARSA, ARSH, ASAH1, ASB9, ASCC3, ASF1A, ASF1B, ASH2L, ASIC4, ASL, ASNS, ASPH, ASPM, ASPSCR1, ASS1, ASXL3, ATAD3A, ATG3, ATG4B, ATG7, ATIC, ATL1, ATL2, ATL3, ATM, ATOH7, ATOX1, ATP11B, ATP13A1, ATP13A3, ATP1A1, ATP1A2, ATP1A3, ATP1A4, ATP1B1, ATP1B2, ATP1B3, ATP2A2, ATP2A3, ATP2B1, ATP2B2, ATP2B3, ATP2B4, ATP4A, ATP5F1A
- ATP5F1B, ATP5F1C, ATP5F1D, ATP5F1E, ATP5MC1, ATP5ME, ATP5MF, ATP5MG, ATP5MK, ATP5PB, ATP5PD, ATP5PF, ATP5PO, ATP6AP1, ATP6AP2, ATP6V0A1, ATP6V0A2, ATP6V0C, ATP6V0D1, ATP6V0D2, ATP6V1A, ATP6V1B1, ATP6V1B2, ATP6V1C1, ATP6V1D, ATP6V1E1, ATP6V1F, ATP6V1G1, ATP6V1H, ATP7A, ATP8B1, ATP8B4, ATP9A, ATP9B, ATR, ATRX, ATXN10, ATXN2L, ATXN7L3B, AUH, AURKA, AURKB, AVL9, AXL, AZGP1, AZU1, B2M, B3GALNT1, B3GALT5, B3GAT3
- B3GNT2, B3GNT3, B4GALT1, B4GALT3, B4GALT4, B4GALT5, B4GAT1, BAG2, BAG3, BAG5, BAG6, BANF1, BASP1, BAX, BAZ1A, BAZ1B, BCAM, BCAP29, BCAP31, BCAS2, BCCIP, BCHE, BCL2L12, BCL2L13, BCLAF1, BCS1L, BDH1, BDH2, BET1, BET1L, BGN, BHMT, BID, BIN1, BIRC5, BIRC6, BLM, BLMH, BLOC1S1, BLOC1S2, BLOC1S6, BLTP1, BLVRA, BLVRB, BMP1, BMP2, BMP2K, BMP4, BMP7, BMX
- BNIP2, BNIP3, BOD1L1, BOLA2, BOP1, BPGM, BPIFA1, BPIFB1, BPNT1, BPNT2, BPTF, BRAT1, BRCC3, BRD10, BRD3, BRD4, BRD9, BRI3, BRIX1, BRK1, BROX, BRWD3, BSG, BST1, BST2, BTAF1, BTF3, BTF3L4, BTK, BTN2A1, BTN3A2, BUB3, BYSL, BZW1, BZW2, C10orf67, C11orf52, C11orf54, C11orf68, C12orf57, C17orf75, C19orf12, C1QBP, C1QL1, C1QTNF1, C1QTNF3, C1QTNF5, C1QTNF6, C1R, C1orf21
- C1orf50, C21orf58, C2CD5, C2orf49, C2orf72, C3, C4A, C4B, C4BPA, C4orf17, C5, C6, C7, C8orf33, C8orf82, C9, CA1, CA13, CA14, CA9, CAB39, CAB39L, CABYR, CACNA2D1, CACNA2D2, CACNA2D4, CACYBP, CAD, CADM4, CALB2, CALCA, CALCB, CALD1, CALHM2, CALHM4, CALM1, CALM2, CALM3, CALML3, CALR, CALU, CAMK2B, CAMK2D, CAMK2G, CAND1, CANT1, CANX, CAP1, CAPG, CAPN1
- CAPN2, CAPN5, CAPN6, CAPN7, CAPN9, CAPNS1, CAPRIN1, CAPS, CAPZA1, CAPZA2, CAPZB, CARD10, CARD16, CARHSP1, CARM1, CARMIL1, CARMIL2, CARS1, CARS2, CASK, CASP1, CASP14, CASP3, CASP4, CASP7, CASP8, CASR, CAST, CAT, CAV1, CAV2, CAVIN1, CAVIN2, CAVIN3, CBFB, CBR1, CBR3, CBR4, CBS, CBX3, CBY1, CC2D1A, CCAR1, CCAR2, CCBE1, CCDC127, CCDC134, CCDC169, CCDC54, CCDC57
- CCDC6, CCDC7, CCDC73, CCDC80, CCDC88A, CCL20, CCL5, CCM2, CCN1, CCN2, CCN3, CCN5, CCNB1, CCNY, CCR1, CCS, CCT2, CCT3, CCT4, CCT5, CCT6A, CCT7, CCT8, CCZ1B, CD101, CD109, CD14, CD151, CD1B, CD1C, CD274, CD276, CD28, CD2AP, CD320, CD33, CD36, CD38, CD3D, CD3E, CD4, CD40LG, CD44, CD46, CD47, CD5, CD55, CD58, CD59, CD6
- CD63, CD7, CD70, CD81, CD82, CD83, CD8A, CD9, CD99, CD99L2, CDA, CDC123, CDC27, CDC37, CDC42, CDC42BPA, CDC42BPB, CDC42SE1, CDC42SE2, CDC5L, CDC73, CDCP1, CDH1, CDH2, CDH3, CDK1, CDK11A, CDK2, CDK4, CDK5, CDK5RAP3, CDK9, CDKN2A, CDKN2AIPNL, CDKN2C, CDO1, CDS2, CDSN, CDV3, CEACAM1, CEACAM7, CEACAM8, CELA1, CELF1, CELF2, CELSR1, CELSR2, CEMIP, CEMIP2, CENPE
- CENPF, CENPK, CEP135, CEP170, CEP41, CEP55, CEP89, CERS2, CES1, CES5A, CFAP20, CFAP298, CFAP45, CFAP54, CFD, CFL1, CFL2, CGB1, CGN, CGNL1, CHAC2, CHAF1B, CHAMP1, CHCHD3, CHCHD6, CHD1, CHD4, CHD5, CHD6, CHERP, CHGA, CHGB, CHID1, CHKA, CHLSN, CHMP1A, CHMP1B, CHMP2A, CHMP2B, CHMP3, CHMP4A, CHMP4B, CHMP4C, CHMP5, CHMP6, CHN2, CHORDC1, CHP1, CHRDL1, CHRFAM7A
- CHST11, CHSY3, CHURC1, CIAO2B, CIAPIN1, CIB1, CIC, CILP, CILP2, CIP2A, CISD1, CISD2, CIT, CKAP4, CKAP5, CKB, CKM, CKMT1A, CKS2, CLASP1, CLCA2, CLCN3, CLCN5, CLCN7, CLDN1, CLDN10, CLDN11, CLDN12, CLDN2, CLDN3, CLDN4, CLDN7, CLDND1, CLEC11A, CLIC1, CLIC2, CLIC4, CLIC5, CLIC6, CLINT1, CLIP1, CLMP, CLNS1A, CLPTM1, CLPTM1L, CLRN3, CLSTN1, CLSTN2, CLTA, CLTB
- CLTC, CLTCL1, CLU, CLUH, CMAS, CMBL, CMC1, CMIP, CMPK1, CMTM4, CMTM6, CMTM7, CMTR1, CNBD2, CNBP, CNDP2, CNEP1R1, CNIH4, CNN1, CNN2, CNN3, CNNM3, CNOT1, CNOT10, CNOT11, CNOT2, CNOT3, CNOT7, CNOT9, CNP, CNPY2, CNPY3, CNTN1, COA3, COASY, COBLL1, COCH, COG1, COG2, COG4, COG5, COG7, COIL, COL10A1, COL11A1, COL12A1, COL15A1, COL18A1, COL1A1, COL1A2
- COL21A1, COL22A1, COL26A1, COL2A1, COL3A1, COL4A1, COL4A2, COL4A5, COL4A6, COL5A1, COL5A2, COL5A3, COL6A1, COL6A2, COL6A3, COL7A1, COL9A1, COL9A3, COLEC10, COLGALT1, COMMD10, COMMD3, COMMD4, COMMD5, COMMD6, COMMD9, COMT, COPA, COPB1, COPB2, COPE, COPG1, COPG2, COPS2, COPS3, COPS4, COPS5, COPS6, COPS7B, COPS8, COPZ1, COQ4, COQ6, COQ9, CORO1A, CORO1B, CORO1C, CORO6, CORO7, COTL1
- COX17, COX20, COX4I1, COX5A, COX5B, COX6B1, COX6C, COX7A2L, COX7C, CP, CPD, CPED1, CPLX2, CPNE1, CPNE2, CPNE3, CPNE8, CPNE9, CPOX, CPPED1, CPQ, CPS1, CPSF2, CPSF3, CPT1A, CPT2, CPTP, CPVL, CPZ, CRABP1, CRABP2, CRACDL, CRAMP1, CRB3, CRCP, CREG1, CRIM1, CRIP1, CRIP2, CRISPLD1, CRK, CRKL, CRNKL1, CROCC, CRTAP, CRYAB, CRYBG1, CRYBG3, CRYM, CRYZ
- CS, CSDE1, CSE1L, CSF1, CSF2RA, CSK, CSNK1A1, CSNK1D, CSNK1E, CSNK1G1, CSNK1G2, CSNK1G3, CSNK2A1, CSNK2A2, CSNK2B, CSPG4, CSRP1, CSRP2, CST1, CST3, CST6, CSTA, CSTB, CSTF1, CSTF2, CSTF3, CT45A2, CT55, CTAG1B, CTBP1, CTCFL, CTDSP1, CTDSPL, CTHRC1, CTNNA1, CTNNA2, CTNNA3, CTNNB1, CTNNBIP1, CTNNBL1, CTNND1, CTPS1, CTPS2, CTR9, CTSA, CTSB, CTSC, CTSD, CTSF, CTSG
- CTSH, CTSK, CTSL, CTSS, CTSV, CTSZ, CTTN, CUL2, CUL3, CUL4B, CUL5, CUL9, CUTA, CWC22, CWC27, CXADR, CXCL1, CXCL12, CXCL5, CXCR4, CYB561D2, CYB5A, CYB5B, CYB5R1, CYB5R2, CYB5R3, CYBA, CYBB, CYBRD1, CYC1, CYCS, CYFIP1, CYP4F11, CYRIA, CYRIB, CYSTM1, CYTL1, CZIB, DAAM2, DAB1, DAB2, DAD1, DAG1, DAGLB, DAP3, DARS1, DARS2, DAZAP1, DBI, DBN1
- DBNDD1, DBNL, DBT, DCAF1, DCAF16, DCAF7, DCBLD2, DCC, DCD, DCDC1, DCK, DCPS, DCTD, DCTN1, DCTN2, DCTN3, DCTN4, DCTN5, DCTN6, DCTPP1, DCUN1D1, DCUN1D3, DCUN1D5, DCXR, DDAH1, DDAH2, DDB1, DDI2, DDOST, DDR1, DDR2, DDT, DDX1, DDX17, DDX18, DDX19A, DDX20, DDX21, DDX27, DDX28, DDX39A, DDX39B, DDX3X, DDX3Y, DDX42, DDX47, DDX5, DDX50, DDX6, DECR1
- DEF6, DEFA5, DEGS1, DENND1B, DENND4A, DENR, DEPDC7, DEPTOR, DERA, DERL1, DES, DFFA, DHCR24, DHCR7, DHFR, DHPS, DHRS11, DHRS2, DHRS4, DHRS7B, DHX15, DHX16, DHX30, DHX36, DHX57, DHX8, DHX9, DIABLO, DIAPH1, DIAPH2, DIAPH3, DICER1, DIMT1, DIP2B, DIP2C, DIRAS1, DIRAS3, DKC1, DKK1, DKK3, DLAT, DLD, DLG1, DLG3, DLG4, DLGAP4, DLL3, DLST, DMBT1, DMD
- DNAH10, DNAH2, DNAH6, DNAI2, DNAJA1, DNAJA2, DNAJB1, DNAJB11, DNAJB12, DNAJB4, DNAJB6, DNAJB9, DNAJC1, DNAJC10, DNAJC11, DNAJC13, DNAJC16, DNAJC19, DNAJC2, DNAJC3, DNAJC5, DNAJC7, DNAJC8, DNAJC9, DNER, DNM1, DNM1L, DNM2, DNM3, DNMT1, DNPEP, DNPH1, DNTTIP1, DOCK1, DOCK10, DOCK11, DOCK5, DOCK7, DOCK8, DOCK9, DOHH, DPCD, DPEP1, DPH5, DPM1, DPM3, DPP3, DPP4, DPP7, DPP9
- DPY30, DPYSL2, DPYSL3, DPYSL4, DRG1, DRG2, DSC1, DSC2, DSC3, DSG1, DSG2, DSP, DST, DSTN, DTD1, DTX3L, DTX4, DTYMK, DUOX1, DUSP23, DUT, DYNC1H1, DYNC1I1, DYNC1I2, DYNC1LI1, DYNC1LI2, DYNC2H1, DYNLL1, DYNLL2, DYNLRB1, DYNLT1, DYNLT3, DYSF, E2F2, E2F8, EBF2, EBI3, EBNA1BP2, EBP, ECE1, ECHDC1, ECHDC3, ECHS1, ECI1, ECM1, ECPAS, EDC3, EDC4, EDF1, EDIL3
- EDN2, EDNRB, EEA1, EEF1A1, EEF1A2, EEF1B2, EEF1D, EEF1E1, EEF1G, EEF2, EEPD1, EFCAB5, EFEMP1, EFEMP2, EFHD1, EFHD2, EFL1, EFNB1, EFNB2, EFNB3, EFTUD2, EGFL7, EGFR, EHD1, EHD2, EHD3, EHD4, EI24, EIF1, EIF1B, EIF2A, EIF2AK2, EIF2AK3, EIF2B1, EIF2B2, EIF2B3, EIF2S1, EIF2S2, EIF2S3, EIF3A, EIF3B, EIF3C, EIF3D, EIF3E, EIF3F, EIF3G, EIF3H, EIF3I, EIF3J, EIF3K
- EIF3L, EIF3M, EIF4A1, EIF4A2, EIF4A3, EIF4B, EIF4E, EIF4G1, EIF4G2, EIF4G3, EIF4H, EIF5, EIF5A, EIF5B, EIF6, ELAC2, ELANE, ELAVL1, ELMO1, ELMO2, ELOB, ELOC, ELOVL1, ELP1, ELP2, ELP3, EMC1, EMC10, EMC2, EMC3, EMC4, EMC6, EMC7, EMC8, EMD, EMILIN1, EMILIN2, EML2, EML3, EML4, EN2, ENAH, ENDOD1, ENG, ENO1, ENO2, ENO3, ENOPH1, ENPEP, ENPP1
- ENPP3, ENTPD1, ENTPD2, ENTPD8, ENTR1, ENY2, EPB41L1, EPB41L2, EPB41L3, EPB41L5, EPCAM, EPDR1, EPG5, EPHA2, EPHA3, EPHA4, EPHA6, EPHB1, EPHB2, EPHB3, EPHB4, EPHB6, EPHX1, EPN1, EPN3, EPPK1, EPRS1, EPS15, EPS15L1, EPS8, EPS8L1, EPS8L2, EPS8L3, EPX, ERAP1, ERAP2, ERBB2, ERBB3, ERBIN, ERCC6L, EREG, ERG28, ERGIC1, ERGIC2, ERH, ERI1, ERLIN1, ERLIN2, ERO1A, ERP29
- ERP44, ERVK-19, ERVV-2, ESAM, ESD, ESYT1, ESYT2, ETF1, ETFA, ETFB, ETFDH, ETHE1, ETNK1, EVA1A, EVA1B, EVI2B, EVL, EWSR1, EXOC1, EXOC2, EXOC3, EXOC4, EXOC6, EXOC7, EXOC8, EXOSC10, EXOSC2, EXOSC3, EXOSC4, EXOSC5, EXOSC6, EXOSC7, EXOSC8, EXOSC9, EXT1, EZR, F11R, F13A1, F2, F2R, F2RL1, F3, F5, F8A3, FABP3, FABP5, FABP7, FADD, FAF1, FAF2
- FAH, FAHD2A, FAM107B, FAM120A, FAM136A, FAM162A, FAM168B, FAM171A1, FAM177A1, FAM180A, FAM186A, FAM20C, FAM241B, FAM3B, FAM3C, FAM50A, FAM83B, FAM83C, FAM91A1, FAM98A, FANCI, FAP, FAR2, FARP1, FARP2, FARSA, FARSB, FAS, FASN, FAT1, FAT2, FAT3, FAT4, FAU, FBL, FBLL1, FBLN2, FBLN5, FBLN7, FBN1, FBN2, FBN3, FBP1, FBXL12, FBXL20, FBXO2, FBXO6, FBXO7, FCER1G, FCGBP
- FCGR2A, FCHO1, FCHO2, FDFT1, FDPS, FDXR, FECH, FEN1, FERMT1, FERMT2, FERMT3, FGA, FGB, FGF19, FGF2, FGFRL1, FGL1, FGR, FH, FHDC1, FHL1, FHL2, FIBIN, FIBP, FICD, FIS1, FJX1, FKBP10, FKBP11, FKBP1A, FKBP2, FKBP3, FKBP4, FKBP5, FKBP9, FLAD1, FLII, FLNA, FLNB, FLNC, FLOT1, FLOT2, FLRT3, FLT4, FMNL1, FMNL2, FMNL3, FMOD, FMR1, FN1
- FN3K, FN3KRP, FNTA, FOLR1, FOXN4, FRAS1, FRRS1, FRS2, FSCN1, FST, FSTL1, FTH1, FTL, FTSJ3, FUBP1, FUBP3, FUCA1, FUCA2, FUNDC1, FUS, FUT3, FXN, FXR1, FXR2, FXYD2, FXYD6, FXYD7, FYB1, FZD2, FZD7, G3BP1, G3BP2, G6PD, GAA, GABARAP, GABARAPL2, GABRQ, GAK, GAL, GAL3ST1, GALK1, GALK2, GALNS, GALNT1, GALNT14, GALNT2, GALNT3, GAMT, GANAB, GAP43
- GAPDH, GAPDHS, GAPVD1, GAR1, GARS1, GART, GAS6, GAS7, GATAD2B, GBA1, GBA2, GBE1, GBF1, GBP1, GBP2, GCC1, GCDH, GCLM, GCN1, GCNT3, GCSH, GDA, GDAP1, GDE1, GDF15, GDI1, GDI2, GDPD3, GDPD5, GEMIN2, GEMIN4, GEMIN5, GEMIN7, GET3, GET4, GFAP, GFM1, GFM2, GFPT1, GFPT2, GFUS, GGA2, GGACT, GGCT, GGCX, GGH, GGPS1, GGT1, GGT5, GID8
- GIGYF2, GIMAP5, GINS3, GINS4, GIPC1, GIPC2, GIT1, GJA1, GJA10, GJA5, GJB1, GJB2, GKAP1, GLA, GLB1, GLCE, GLDC, GLG1, GLIPR1, GLIPR2, GLMN, GLMP, GLO1, GLOD4, GLRX3, GLRX5, GLS, GLT8D1, GLTP, GLUD1, GLYR1, GMDS, GMFB, GMFG, GMNN, GMPPA, GMPPB, GMPR, GMPS, GNA11, GNA12, GNA13, GNA14, GNA15, GNAI1, GNAI2, GNAI3, GNAO1, GNAQ, GNAS
- GNAT2, GNAT3, GNAZ, GNB1, GNB1L, GNB2, GNB4, GNE, GNG10, GNG12, GNG2, GNG4, GNG5, GNG7, GNGT2, GNL1, GNL3, GNPDA1, GNPDA2, GNPNAT1, GNPTG, GNS, GOLGA2, GOLGA3, GOLGA7, GOLGA7B, GOLGB1, GOLIM4, GOLM1, GOLM2, GOLPH3, GOLPH3L, GOLT1B, GOSR1, GOSR2, GOT1, GOT2, GP1BB, GP2, GPA33, GPC1, GPC2, GPC4, GPC6, GPD1, GPD1L, GPD2, GPHN, GPI, GPN1
- GPN2, GPNMB, GPR119, GPR135, GPR143, GPR149, GPR180, GPR183, GPR39, GPR89A, GPR89B, GPRC5A, GPRC5B, GPRC5C, GPRIN1, GPS1, GPT2, GPX1, GPX3, GPX4, GPX8, GRAP2, GRB2, GRB7, GREM2, GRHL2, GRHPR, GRIK3, GRIN2A, GRIPAP1, GRK2, GRK5, GRK6, GRN, GRPEL1, GRSF1, GRTP1, GRWD1, GSDME, GSE1, GSK3A, GSK3B, GSKIP, GSN, GSPT1, GSPT2, GSR, GSS, GSTA2, GSTK1
- GSTM1, GSTM2, GSTM3, GSTM4, GSTO1, GSTP1, GSTT2B, GSTZ1, GTF2A2, GTF2B, GTF2E2, GTF2F1, GTF2I, GTF3C3, GTF3C5, GTPBP1, GUCD1, GUK1, GULP1, GYG1, GYPA, GYPC, GYS1, H1-0, H1-10, H1-2, H1-5, H2AC1, H2AC12, H2AC18, H2AC21, H2AC4, H2AC6, H2AZ2, H2BC12, H2BC13, H2BC21, H2BC26, H2BC5, H2BC7, H3C11, H3C15, H4C4, HABP2, HACD3, HADH, HADHA, HADHB, HAGH, HAPLN1
- HARS1, HAS2, HAUS1, HAUS2, HAUS6, HAUS8, HAVCR1, HBA2, HBB, HBD, HBG1, HBG2, HBS1L, HBZ, HCCS, HDAC1, HDAC2, HDAC3, HDAC6, HDDC2, HDGF, HDGFL1, HDHD2, HDHD5, HDLBP, HEATR1, HEATR5A, HEATR5B, HEATR6, HEBP1, HEBP2, HECTD1, HEG1, HELZ2, HEPH, HERC2, HERC4, HERC5, HEXB, HEXIM1, HFE, HGD, HGS, HIBADH, HIC2, HID1, HIF1AN, HIGD1A, HIKESHI, HINT1
- HINT2, HIP1, HIP1R, HK1, HK2, HKDC1, HLA-A, HLA-B, HLA-C, HLA-DPB1, HLA-DRA, HLA-DRB1, HLA-DRB3, HLA-G, HM13, HMBS, HMCN1, HMCN2, HMGA1, HMGB1, HMGB2, HMGB3, HMGCS1, HMOX1, HMOX2, HNRNPA0, HNRNPA1, HNRNPA1L2, HNRNPA2B1, HNRNPA3, HNRNPAB, HNRNPC, HNRNPD, HNRNPDL, HNRNPF, HNRNPH1, HNRNPH2, HNRNPH3, HNRNPK, HNRNPL, HNRNPM, HNRNPR, HNRNPU, HNRNPUL1, HOGA1, HOMER3, HOOK3, HP, HPCAL1, HPGD
- HPR, HPRT1, HRAS, HRH1, HS1BP3, HS3ST1, HSD17B10, HSD17B11, HSD17B12, HSD17B2, HSD17B4, HSD17B8, HSD3B7, HSP90AA1, HSP90AA4P, HSP90AB1, HSP90B1, HSPA13, HSPA14, HSPA1A, HSPA1B, HSPA1L, HSPA2, HSPA4, HSPA4L, HSPA5, HSPA6, HSPA8, HSPA9, HSPB1, HSPB6, HSPB7, HSPBP1, HSPD1, HSPE1, HSPG2, HSPH1, HTATIP2, HTATSF1, HTRA1, HTRA2, HTRA3, HTT, HUWE1, HVCN1, HYAL1, HYAL2, HYCC1, HYOU1, HYPK
- IAH1, IARS1, IARS2, ICAM1, ICAM2, ICAM5, IDE, IDH1, IDH2, IDH3A, IDH3B, IDI1, IER3IP1, IFI16, IFI30, IFI35, IFI44, IFI44L, IFIT1, IFIT2, IFIT3, IFIT5, IFITM1, IFITM2, IFITM3, IFNGR1, IFRD1, IFT25, IFT46, IFT57, IGBP1, IGF2, IGF2BP1, IGF2BP3, IGF2R, IGFALS, IGFBP2, IGFBP3, IGFBP4, IGFBP5, IGFBP6, IGFBP7, IGHMBP2, IGHV1-69, IGHV3-23, IGLL5, IGSF10, IGSF3, IGSF8, IKBIP
- IKBKB, IKBKG, IKZF3, IL13RA1, IL13RA2, IL17RA, IL18, IL1RAP, IL1RAPL1, IL26, IL33, IL4I1, IL6ST, IL7R, ILF2, ILF3, ILK, ILKAP, ILVBL, IMMT, IMP3, IMP4, IMPA1, IMPDH2, INCENP, INHBA, INPP1, INPP4B, INPP5A, INPPL1, INSR, INTS2, INTS4, INTS5, INTS9, IPO11, IPO13, IPO4, IPO5, IPO7, IPO8, IPO9, IQGAP1, IQGAP3, IRF2BP2, IRF3, IRS2, ISG15, ISG20, ISOC1
- ISOC2, IST1, ISYNA1, ITCH, ITFG1, ITGA1, ITGA11, ITGA2, ITGA3, ITGA4, ITGA5, ITGA6, ITGAM, ITGAV, ITGB1, ITGB1BP1, ITGB2, ITGB3, ITGB3BP, ITGB5, ITGB6, ITGB7, ITIH2, ITIH6, ITLN1, ITM2B, ITM2C, ITPA, ITPK1, ITPR1, ITPR3, ITPRID1, ITSN1, ITSN2, JAG1, JAGN1, JAK1, JAK2, JAM3, JCHAIN, JOSD1, JPT1, JPT2, JUNB, JUP, KANK2, KARS1, KATNA1, KATNAL1, KATNAL2
- KBTBD4, KCMF1, KCNAB2, KCNAB3, KCNE1, KCNH4, KCNN4, KCNQ1, KCT2, KCTD12, KCTD14, KCTD6, KDELR1, KDM1A, KDM3A, KEAP1, KGD4, KHDRBS1, KHSRP, KIAA0319L, KIAA0825, KIAA1549L, KIAA2013, KIDINS220, KIF11, KIF13B, KIF14, KIF15, KIF18A, KIF20A, KIF20B, KIF23, KIF2A, KIF2C, KIF3B, KIF4A, KIF4B, KIF5B, KIFAP3, KIFC3, KIN, KIR3DL2, KIRREL1, KIT, KIZ, KLC1, KLC2, KLC4, KLHL15, KLHL17
- KLHL33, KLK10, KLK6, KLRG2, KNTC1, KPLCE, KPNA1, KPNA2, KPNA3, KPNA4, KPNA6, KPNB1, KPRP, KRAS, KRR1, KRT1, KRT13, KRT18, KRT19, KRT2, KRT25, KRT27, KRT32, KRT6B, KRT78, KRT8, KRT9, KRTAP26-1, KRTAP3-3, KRTCAP2, KTN1, KYAT3, KYNU, L1CAM, LACTB, LACTB2, LAGE3, LAIR1, LAMA1, LAMA2, LAMA4, LAMA5, LAMB1, LAMB2, LAMC1, LAMC2, LAMP1, LAMP2, LAMTOR1, LAMTOR2
- LAMTOR3, LAMTOR4, LAMTOR5, LANCL1, LANCL2, LAP3, LAPTM4A, LAPTM4B, LARGE1, LARP1, LARP4B, LARP7, LARS1, LASP1, LAYN, LCA5L, LCAT, LCK, LCLAT1, LCN1P1, LCN2, LCP1, LDHA, LDHB, LDLR, LDLRAP1, LEFTY1, LEPROT, LEPROTL1, LFNG, LGALS1, LGALS12, LGALS3, LGALS3BP, LGALS4, LGALS8, LGALS9, LGI3, LGMN, LGR4, LHFPL2, LHPP, LIG1, LIG3, LIMA1, LIMD2, LIME1, LIMK1, LIMS1, LIN7A
- LIN7C, LINC00587, LIPA, LIPE, LIPG, LLGL1, LLGL2, LMAN1, LMAN2, LMAN2L, LMBRD1, LMF2, LMNA, LMNB1, LMNB2, LMO7, LMOD1, LNPEP, LNPK, LONP1, LOX, LOXL1, LOXL2, LOXL3, LPAR1, LPAR2, LPCAT1, LPCAT2, LPCAT3, LPIN2, LPP, LPXN, LRBA, LRCH1, LRCH4, LRFN1, LRP1, LRP10, LRP2, LRP4, LRP5, LRP6, LRPAP1, LRPPRC, LRR1, LRRC1, LRRC15, LRRC19, LRRC32, LRRC40
- LRRC47, LRRC57, LRRC59, LRRC8A, LRRC8C, LRRD1, LRRFIP1, LRRFIP2, LRSAM1, LRWD1, LSAMP, LSM1, LSM12, LSM14A, LSM14B, LSM2, LSM3, LSM4, LSM5, LSM6, LSM7, LSP1, LSR, LSS, LTA4H, LTBP1, LTBP2, LTBP3, LTBP4, LTF, LTN1, LTV1, LUC7L2, LUC7L3, LUM, LXN, LY6D, LY6E, LY75, LYAR, LYN, LYNX1, LYPD1, LYPD2, LYPD3, LYPLA1, LYPLA2, LYRM4, LYZ, LZIC
- M6PR, MACC1, MACF1, MACROH2A1, MACROH2A2, MAEA, MAFF, MAGEA10, MAGEA11, MAGEA4, MAGEB2, MAGEB5, MAGEC2, MAGED2, MAGEE1, MAGOH, MAGOHB, MAGT1, MAIP1, MAK16, MAL2, MAMDC2, MAN1A1, MAN1A2, MAN1B1, MAN2A1, MAN2B1, MANF, MAP1B, MAP1LC3B, MAP1LC3B2, MAP1S, MAP2K1, MAP2K2, MAP3K6, MAP4, MAP4K4, MAP6D1, MAP7D1, MAP7D2, MAPK1, MAPK10, MAPK13, MAPK15, MAPK1IP1L, MAPK3, MAPKAP1, MAPKBP1, MAPRE1, MAPRE2
- MAPRE3, MAPT, MARCKS, MARCKSL1, MARK3, MARK4, MARS1, MARVELD2, MASP1, MAT1A, MAT2A, MAT2B, MATN2, MATN3, MATR3, MAVS, MBD2, MBLAC2, MBOAT2, MBOAT7, MBP, MCAM, MCCC2, MCF2L2, MCFD2, MCM3, MCM4, MCM6, MCTS1, MCU, MDC1, MDH1, MDH2, MDK, MDN1, ME2, MEAK7, MED11, MED13, MED18, MED21, MED23, MED24, MED30, MED31, MED4, MEGF10, MEGF9, MELTF, MEMO1
- MEPCE, MERTK, MESD, MEST, MET, METAP2, METTL1, METTL13, MFAP2, MFAP4, MFAP5, MFF, MFGE8, MFN1, MFSD1, MFSD10, MFSD12, MFSD6, MGAM, MGAT1, MGAT5, MGMT, MGP, MGST1, MGST3, MIA, MIA3, MICA, MICAL1, MICAL3, MICALL1, MICB, MICOS13, MICU2, MID1, MIDN, MIEN1, MIF, MINK1, MINPP1, MISP, MITD1, MIX23, MKI67, MLANA, MLEC, MLF2, MLPH, MMAA, MME